MNXR166213: precorrin-8X methylmutase

Reaction: 3 H(+) + precorrin-8X = hydrogenobyrinate
Mass and charge balanced.
Compounds:
- H(+) (MNXM1; mnx:PROTON), H, charge 1, SMILES [H+]
- precorrin-8X (MNXM728587; chebi:58581), C45H53N4O14, charge -7, SMILES CC1=C(CCC(=O)[O-])C2=N[C@@]1(C)CC1=N/C(=C(/C)C3=N[C@@](C)([C@@H]4N=C(C2C)[C@](C)(CCC(=O)[O-])[C@H]4CC(=O)[O-])[C@@](C)(CC(=O)[O-])[C@@H]3CCC(=O)[O-])[C@@](C)(CC(=O)[O-])[C@@H]1CCC(=O)[O-]
- hydrogenobyrinate (MNXM727803; chebi:77873), C45H56N4O14, charge -4, SMILES C/C1=C2/[NH+]=C(/C=C3\[NH+]=C(/C(C)=C4\N[C@@](C)([C@@H]5[NH+]=C1[C@](C)(CCC(=O)[O-])[C@H]5CC(=O)[O-])[C@@](C)(CC(=O)[O-])[C@@H]4CCC(=O)[O-])[C@@](C)(CC(=O)[O-])[C@@H]3CCC(=O)[O-])C(C)(C)[C@@H]2CCC(=O)[O-]
EC numbers: 5.4.99.61 (precorrin-8X methylmutase)

The same reaction in each source database:
- Rhea 22512: precorrin-8X + 3 H(+) = hydrogenobyrinate
- SABIO-RK 4794: Precorrin 8X = Hydrogenobyrinate
